Drug: Keishikakobokukyoninto
KEGG drug D06941

## Properties
- Component: Cinnamon branch, Peony root, Jujube, Ginger, Magnolia bark, Apricot kernel, Glycyrrhiza

## Efficacy
- Antitussive

## Classification
- Therapeutic category of drugs in Japan > 5  Crude drugs and Chinese medicine formulations > 52  Traditional Chinese medicines > 520  Traditional Chinese medicines > 5200  Traditional Chinese medicines
- Risk category of Japanese OTC drugs > Second-class OTC drugs > TCM formulas > Keishikakobokukyoninto
- Traditional Chinese Medicine in Japan > Formulas > Formulas for dampness > Cough suppressant and expectorant formulas

## Comment
- Therapeutic category: 5200
- Product: D06941<JP>

## Cross-references
- PubChem: 51091283
